(+)-Luguine
KEGG compound C09575

Properties:
- Formula: C19H13NO5
- Exact mass: 335.0794
- Mol weight: 335.31

Classification:
- Phytochemical compounds > Alkaloids > Alkaloids derived from tyrosine > Isoquinoline alkaloids

Cross-references:
- CAS: 69735-28-0
- PubChem: 11766
- KNApSAcK: C00001882
- NIKKAJI: J18.958H
